Curated chemical-gene interactions, Comparative Toxicogenomics Database
Organism: Oncorhynchus mykiss

The compound affects the expression of mRNA:
- HSP70B (PMID 17210191)

The compound affects the expression of protein:
- HSP70B (PMID 17210191)

Compound: Salicylates (MeSH D012459)
